Organism: Vibrio parahaemolyticus RIMD 2210633
Source: RegPrecise 3
Regulator type: Transcription factor
Regulation mode: repressor (activator)
Size: 15 genes in 8 operons
Method: comparative genomics reconstruction; positions are relative to the first gene's start codon

Regulated operons:
Operon argF
  Sites: TTAAAATAATTATTCACA at -82 (score 4.4); GAAGCATTTATATGTTTT at -61 (score 3.9); TATATGTTTTAATACAAT at -53 (score 3.4)
  argF (VP2653): Ornithine carbamoyltransferase (EC 2.1.3.3)
Operon arcA
  Sites: TTAGAATAGAAATGCACA at -251 (score 4); AAAGAATAAAAACGCATT at -193 (score 4.4)
  arcA (VP2652): Arginine deiminase (EC 3.5.3.6)
Operon artP-artI-artQ-artM
  Sites: ATTAAATTTTTATACATT at -84 (score 4.5); ATTGCATAAAAACTCCTT at -63 (score 3.9)
  artP (VPA0636): Arginine ABC transporter, ATP-binding protein
  artI (VPA0637): Arginine ABC transporter, substrate-binding protein
  artQ (VPA0638): Arginine ABC transporter, permease protein 1
  artM (VPA0639): Arginine ABC transporter, permease protein 2
Operon argH
  Sites: GGTGAATATATATGTAAA at -155 (score 4.2); ATTGAATTTATACTTTAT at -134 (score 4.3)
  argH (VP2756): Argininosuccinate lyase (EC 4.3.2.1) / N-acetylglutamate synthase (EC 2.3.1.1)
Operon argC-argB-argG
  Sites: AACACATATTAACTCATA at -99 (score 4.1); AATGAATAAAAAATCAAA at -78 (score 4.8)
  argC (VP2759): N-acetyl-gamma-glutamyl-phosphate reductase (EC 1.2.1.38)
  argB (VP2758): Acetylglutamate kinase (EC 2.7.2.8)
  argG (VP2757): Argininosuccinate synthase (EC 6.3.4.5)
Operon argE
  Sites: TTTGATTTTTTATTCATT at -84 (score 4.5); TATGAGTTAATATGTGTT at -63 (score 3.8)
  argE (VP2760): Acetylornithine deacetylase (EC 3.5.1.16)
Operon argD-astA-astD
  Sites: GATGCATAAATACTCATA at -195 (score 4.2); ATTAAATGTAAATACAAT at -115 (score 4)
  argD (VP2797): Acetylornithine aminotransferase (EC 2.6.1.11) / N-succinyl-L,L-diaminopimelate aminotransferase (EC 2.6.1.17) / Succinylornithine transaminase (EC 2.6.1.81)
  astA (VP2796): Arginine N-succinyltransferase (EC 2.3.1.109)
  astD (VP2795): Succinylglutamic semialdehyde dehydrogenase (EC 1.2.1.71)
Operon argA
  Sites: ATTGAATAAAAAGACATT at -52 (score 4.4); TAAGCATAAATAAACACA at -31 (score 4.3)
  argA (VP2371): N-acetylglutamate synthase (EC 2.3.1.1)

Regulon: ArgR regulon
Biological process: Arginine biosynthesis; Arginine degradation
Effector: Arginine
Regulator family: ArgR
Regulator locus tag: VP0324
Regulog: ArgR - Vibrionales
